# Acyl-coenzyme A synthetase ACSM3, mitochondrial (gene ACSM3, UniProt Q53FZ2, HMDBP08701, locus 16p13.11); also called Acyl-CoA synthetase medium-chain family member 3, Butyrate--CoA ligase 3, Butyryl-coenzyme A synthetase 3, Middle-chain acyl-CoA synthetase 3, Protein SA homolog

Organism: Homo sapiens
EC: 6.2.1.2, 6.2.1.17
Location: Mitochondrion matrix
General function: Involved in catalytic activity
Specific function: Has medium-chain fatty acid:CoA ligase activity with broad substrate specificity (in vitro). Acts on acids from C(4) to C(11) and on the corresponding 3-hydroxy- and 2,3- or 3,4-unsaturated acids (in vitro) (By similarity).
Domains: AMP-binding (PF00501)

## Reactions
reaction R01176 (experimental data)

## Associated metabolites
Magnesium; Palmityl-CoA; Heptadecanoyl CoA; Stearoyl-CoA; Eicosanoyl-CoA; Acetyl-CoA; Propionyl-CoA; Butyryl-CoA; Pentanoyl-CoA; Heptanoyl-CoA; Octanoyl-CoA; Nonanoyl-CoA; Decanoyl-CoA (n-C10:0CoA); Undecanoyl-CoA; Lauroyl-CoA; Tetracosanoyl-CoA; Crotonoyl-CoA; Glutaconyl-CoA; trans-2-Hexenoyl-CoA; (2E)-Octenoyl-CoA; (2E)-Decenoyl-CoA; (2E)-Tetradecenoyl-CoA; 3Z-dodecenoyl-CoA; (2E)-Dodecenoyl-CoA; Isobutyryl-CoA; 2-Methylhexanoyl-CoA; Isovaleryl-CoA; Pristanoyl-CoA; Butyric acid; Valeric acid; Caproic acid; Heptanoic acid; Pelargonic acid; Undecanoic acid; 2-Methylbutyryl-CoA; Acrylyl-CoA; (2E)-Hexadecenoyl-CoA; trans-Octadec-2-enoyl-CoA; Hexanoyl-CoA; Adenosine triphosphate; Coenzyme A; Adenosine monophosphate; Pyrophosphate

## Pathways
Butanoate metabolism (map00650)

## Gene Ontology
Biological process: regulation of blood pressure; cholesterol homeostasis; fatty acid biosynthetic process
Cellular component: mitochondrial matrix
Function: catalytic activity
Molecular function: metal ion binding; ATP binding; butyrate-CoA ligase activity; fatty acid ligase activity
Process: metabolic process

## References
PMID 15489334, PMID 17693683, PMID 10493829, PMID 7907320, PMID 7843754, PMID 17278971